increased adipogenesis leads to obesity
Key event relationship 1612, AOP-Wiki
Upstream event: increased adipogenesis
Downstream event: obesity

Part of:
- Epigenetic modification of PPARG leading to adipogenesis (AOP 72)